Organism: Mus musculus

Ligands in cell-cell communication lists:
- Wnt1 (Proto-oncogene Wnt-1): listed by CellChatDB v2, LIANA mouse consensus; WNT signalling; secreted signaling; KEGG: mmu04310; PMID 23209147
- Wnt10a (Protein Wnt-10a): listed by CellChatDB v2, LIANA mouse consensus; WNT signalling; secreted signaling; KEGG: mmu04310; PMID 23209147
- Wnt10b (Protein Wnt-10b): listed by CellChatDB v2, LIANA mouse consensus; WNT signalling; secreted signaling; KEGG: mmu04310; PMID 23209147
- Wnt16 (Protein Wnt-16): listed by CellChatDB v2, LIANA mouse consensus; WNT signalling; secreted signaling; KEGG: mmu04310; PMID 23209147
- Wnt2 (Protein Wnt-2): listed by CellChatDB v2, LIANA mouse consensus; WNT signalling; secreted signaling; KEGG: mmu04310; PMID 23209147
- Wnt2b (Protein Wnt-2b): listed by CellChatDB v2, LIANA mouse consensus; WNT signalling; secreted signaling; KEGG: mmu04310; PMID 23209147
- Wnt3 (Proto-oncogene Wnt-3): listed by CellChatDB v2, LIANA mouse consensus; WNT signalling; secreted signaling; KEGG: mmu04310; PMID 23209147
- Wnt3a (Protein Wnt-3a): listed by CellChatDB v2, LIANA mouse consensus; WNT signalling; secreted signaling; KEGG: mmu04310; PMID 23209147
- Wnt4 (Protein Wnt-4): listed by CellChatDB v2, LIANA mouse consensus; WNT signalling; secreted signaling; KEGG: mmu04310; PMID 23209147
- Wnt6 (Protein Wnt-6): listed by CellChatDB v2, LIANA mouse consensus; WNT signalling; secreted signaling; KEGG: mmu04310; PMID 23209147
- Wnt7a (Protein Wnt-7a): listed by CellChatDB v2, LIANA mouse consensus; WNT signalling; secreted signaling; KEGG: mmu04310; PMID 23209147
- Wnt7b (Protein Wnt-7b): listed by CellChatDB v2, LIANA mouse consensus; WNT signalling; secreted signaling; KEGG: mmu04310; PMID 23209147
- Wnt8a (Protein Wnt-8a): listed by CellChatDB v2, LIANA mouse consensus; WNT signalling; secreted signaling; KEGG: mmu04310; PMID 23209147
- Wnt8b (Protein Wnt-8b): listed by CellChatDB v2, LIANA mouse consensus; WNT signalling; secreted signaling; KEGG: mmu04310; PMID 23209147
- Wnt9a (Protein Wnt-9a): listed by CellChatDB v2, LIANA mouse consensus; WNT signalling; secreted signaling; KEGG: mmu04310; PMID 23209147
- Wnt9b (Protein Wnt-9b): listed by CellChatDB v2, LIANA mouse consensus; WNT signalling; secreted signaling; KEGG: mmu04310; PMID 23209147
- Wnt5b (Protein Wnt-5b): listed by LIANA mouse consensus

Receptor: Fzd3+Lrp5